Reaction: H(+) + 1,2-Diacyl-sn-glycerol (dioctadec-11-enoyl, n-C18:1) + phosphate = 1,2-dioctadec-11-enoyl-sn-glycerol 3-phosphate + H2O
Mass and charge balanced.
Compounds:
- H(+) (MNXM1; mnx:PROTON), H, charge 1, SMILES [H+]
- 1,2-Diacyl-sn-glycerol (dioctadec-11-enoyl, n-C18:1) (MNXM3775; biggM:12dgr181), C39H72O5, charge 0, SMILES CCCCCCC=CCCCCCCCCCC(=O)OCC(CO)OC(=O)CCCCCCCCCC=CCCCCCC
- phosphate (MNXM9; chebi:43474), HO4P, charge -2, SMILES [H]OP(=O)([O-])[O-]
- 1,2-dioctadec-11-enoyl-sn-glycerol 3-phosphate (MNXM90511; biggM:pa181), C39H72O8P, charge -1, SMILES CCCCCCC=CCCCCCCCCCC(=O)OCC(COP(=O)([O-])O)OC(=O)CCCCCCCCCC=CCCCCCC
- H2O (WATER; mnx:WATER), H2O, charge 0, SMILES [H]O[H]

The same reaction in each source database:
- BiGG: 1,2-Diacyl-sn-glycerol (dioctadec-11-enoyl, n-C18:1) + Phosphate = H2O H2O + 1,2-dioctadec-11-enoyl-sn-glycerol 3-phosphate
- ModelSEED: H2O + 1,2-dioctadec-11-enoyl-sn-glycerol 3-phosphate = Phosphate + H+ + 1,2-Diacyl-sn-glycerol dioctadec-11-enoyl

Names: Phosphatidate phosphatase (n-C18:1); Phosphatidate phosphatase (periplasmic, n-C18:1); PAPA181pp; PAPA181; phosphatidate phosphatase
EC numbers: 3.1.3.4 (phosphatidate phosphatase)
Source identifiers: BiGG PAPA181, BiGG PAPA181pp, ModelSEED rxn09068, ModelSEED rxn30049
MetaNetX MNXR102356
